Ortholog: Cu-processing system permease protein
KEGG ortholog K19341
Symbol: nosY

Pathways
ABC transporters (map02010)

Functional classification
KEGG Orthology (KO) > Brite Hierarchies > Protein families: signaling and cellular processes > Transporters
Transporters > ABC transporters, prokaryotic type > ABC-2 type and other transporters > Copper-processing transporter

Genes in model organisms
Pseudomonas aeruginosa PAO1: nosY

Cross-references
COG: COG1277
TC: 3.A.1.132.2 3.A.1.132.5

References
Honisch U and Zumft WG. Operon structure and regulation of the nos gene region of Pseudomonas stutzeri, encoding an ABC-Type ATPase for maturation of nitrous oxide reductase. J Bacteriol 185:1895-902 (2003) doi:10.1128/JB.185.6.1895-1902.2003
Chan YK et al. A new nos gene downstream from nosDFY is essential for dissimilatory reduction of nitrous oxide by Rhizobium (Sinorhizobium) meliloti. Microbiology 143 ( Pt 8):2817-24 (1997) PMID:9274035
